Data on one enzyme class from the literature (BRENDA)
Reaction: Random hydrolysis of (1->3)-linkages between beta-D-glucuronate and N-acetyl-D-glucosamine residues in hyaluronate

Natural substrates and products:
- hyaluronic acid + H2O -> ?; Hirudo medicinalis, Glossiphonia complanata, Theromyzon sp., Placobdella ornata, Placobdella picta, Helobdella stagnalis, Erpobdella obscura, Erpobdella punctata, Haemopis marmorata, Helobdella stagnalis Linnaeus 1758, Placobdella picta Verrill 1872, Erpobdella obscura Verrill 1872, Glossiphonia complanata Linnaeus 1758, Placobdella ornata Verrill 1872, Haemopis marmorata Say 1824, Streptococcus equinus, Streptococcus equi subsp. zooepidemicus, Staphylococcus aureus, Schistosoma mansoni, Streptococcus agalactiae, Streptococcus sp., Treponema pallidum, Pneumococcus sp. [Meyer 1960, Linker 1960, Hovingh 1999, Sting 1990, Meyer 1952]
- hyaluronic acid + H2O -> ? (decapsulation of mucoid strains); Streptococcus sp. [Meyer 1952]
- hyaluronic acid + H2O -> ? (further hydrolysis of the end-products from bovine testicular enzyme); Clostridium welchii, Streptococcus sp. [Meyer 1952]
- hyaluronic acid + H2O -> ? (major pathogenic factor of serological group B streptococci); Streptococcus agalactiae [Ozegowski 1994]
- hyaluronic acid + H2O -> ? (spreading factor for dermonecrosis); Streptococcus sp. [Meyer 1952]

Substrates and products:
- no activity with dermatan sulfate, heparin sodium, heparan sulfate, sodium alginate, chitosan, chitin, sodium carboxymethyl cellulose, dextran, carboxymethyl dextran, xanthan gum, gellan gum, soluble starch, carrageenan, Konjac glucomannan, synanthrin, gumacabic powder, glycogen, or pectin; Bacillus sp. (in: Bacteria), Bacillus sp. (in: Bacteria) A50 [Guo 2014]
- not: chondroitin, heparan sulfate, chondroitin sulfate; Hirudo medicinalis [Meyer 1960, Hovingh 1999]
- chondroitin sulfate A + H2O -> ?; Chrysops viduatus, Chrysops relictus, Haematopota pluvialis, Hybomitra ciureai, Hybomitra muehlfeldi, Tabanus autumnalis, Tabanus maculicornis, Chrysops caecutiens [Volfova 2016]
- chondroitin sulfate A + H2O -> ? (39% activity compared to hyaluronan); Bacillus sp. (in: Bacteria), Bacillus sp. (in: Bacteria) A50 [Guo 2014]
- chondroitin sulfate A + H2O -> oligosaccharides + ?; Proteus vulgaris, Streptococcus agalactiae [Thurston 1974, Meyer 1952]
- chondroitin sulfate A + H2O -> oligosaccharides + ? (low activity); Streptococcus agalactiae [Ozegowski 1994]
- chondroitin sulfate C + H2O -> ? (13.5% activity compared to hyaluronan); Bacillus sp. (in: Bacteria), Bacillus sp. (in: Bacteria) A50 [Guo 2014]
- chondroitin sulfate D + H2O -> ? (37.1% activity compared to hyaluronan); Bacillus sp. (in: Bacteria), Bacillus sp. (in: Bacteria) A50 [Guo 2014]
- dermatan sulfate + H2O -> ? (chondroitin sulfate B, low activity); Streptococcus agalactiae [Ozegowski 1994]
- hyaluronan + 2 H2O -> N-acetyl-beta-D-glucosamine + D-glucuronate + ?; Streptococcus intermedius, Streptococcus intermedius NCTC 11324 [Pecharki 2008]
- hyaluronan + H2O -> ?; Bacillus sp. (in: Bacteria), Bacillus sp. (in: Bacteria) A50, Vespa tropica [Guo 2014, Rungsa 2016]
- hyaluronan + H2O -> hyaluronan tetrasaccharides + hyaluronan hexasaccharides (hyaluronan is mainly degraded into hyaluronan tetrasaccharides and hyaluronan hexasaccharides. The proportion of hyaluronan tetrasaccharides and hyaluronan hexasaccharides is accurately controlled by amount of enzyme. Higher yield of hyaluronan tetrasaccharides is achieved with higher activity of the enzyme); Hirudo nipponia [Lv 2016]
- hyaluronic acid + H2O -> (N-acetylglucosamine)-(glucuronic acid)-(N-acetylglucosamine)-(glucuronic acid) + ?; Hirudo medicinalis, Placobdella picta, Erpobdella obscura, Erpobdella punctata, Placobdella picta Verrill 1872, Erpobdella obscura Verrill 1872 [Meyer 1960, Linker 1960, Hovingh 1999]
- hyaluronic acid + H2O -> ?; Streptococcus intermedius, Streptococcus intermedius NCTC 11324, Chrysops viduatus, Chrysops relictus, Haematopota pluvialis, Hybomitra ciureai, Hybomitra muehlfeldi, Tabanus autumnalis, Tabanus maculicornis, Chrysops caecutiens [Pecharki 2008, Volfova 2016]
- hyaluronic acid + H2O -> hyaluronic acid oligomers; Streptococcus agalactiae, Streptococcus equinus, Streptococcus equi subsp. zooepidemicus [Ozegowski 1994, Sting 1990]

Metals and ions:
- Ca2+; Streptococcus equinus, Streptococcus equi subsp. zooepidemicus [Sting 1990]
- Ca2+ (154% activity at 100 mM); Bacillus sp. (in: Bacteria) [Guo 2014]
- Co2+; Streptococcus equinus, Streptococcus equi subsp. zooepidemicus [Sting 1990]
- K+; Streptococcus equinus, Streptococcus equi subsp. zooepidemicus [Sting 1990]
- Li+; Streptococcus equinus, Streptococcus equi subsp. zooepidemicus [Sting 1990]
- Mg2+; Streptococcus equinus, Streptococcus equi subsp. zooepidemicus [Sting 1990]
- Mg2+ (4fold increased activity at 10 mM); Streptococcus agalactiae [Ozegowski 1994]
- Mg2+ (has positive effect on the activity); Bacillus sp. (in: Bacteria) [Guo 2014]
- Mn2+; Streptococcus equinus, Streptococcus equi subsp. zooepidemicus [Sting 1990]
- Ni2+ (has positive effect on the activity); Bacillus sp. (in: Bacteria) [Guo 2014]

Inhibitors (-):
- Al3+ (strong inhibition at 10 mM); Streptococcus agalactiae [Ozegowski 1994]
- Butane-2,3-dione; Hirudo medicinalis [Hipkin 1989]
- Cd2+; Streptococcus equinus, Streptococcus equi subsp. zooepidemicus [Sting 1990]
- Cu2+; Streptococcus agalactiae [Meyer 1952]
- Cu2+ (nearly complete inhibition at 10 mM); Streptococcus agalactiae [Ozegowski 1994]
- Cu2+ (strong inhibition at 100 mM); Bacillus sp. (in: Bacteria) [Guo 2014]
- deferoxamine mesylate; Bacillus sp. (in: Bacteria) [Guo 2014]
- EDTA; Bacillus sp. (in: Bacteria) [Guo 2014]
- EGTA; Bacillus sp. (in: Bacteria) [Guo 2014]
- Fe2+; Streptococcus agalactiae [Meyer 1952]
- Fe2+ (complete inhibition at 10 mM); Streptococcus agalactiae [Ozegowski 1994]
- Mn2+ (strong inhibition at 10 mM); Streptococcus agalactiae [Ozegowski 1994]
- Phenylglyoxal; Hirudo medicinalis [Hipkin 1989]
- polymer from gentisic acid; Streptococcus agalactiae [Meyer 1952]
- polymer from gentisic acid (with formaldehyde, nearly complete inhibition at 0.01 mg/ml); Streptococcus agalactiae [Ozegowski 1994]
- polymer from hydroxysulfonic acid (with formaldehyde, nearly complete inhibition at 0.01 mg/ml); Streptococcus agalactiae [Ozegowski 1994]
- SDS (complete inhibition at any concentrations); Bacillus sp. (in: Bacteria) [Guo 2014]
- serum protein (from human, inhibition by a true antibody); Streptococcus sp. [Meyer 1952]
- Triton X-100 (moderately inhibits enzyme activity by 3%-30% at different concentrations); Bacillus sp. (in: Bacteria) [Guo 2014]
- Tween 80 (moderately inhibits enzyme activity by 3%-30% at different concentrations); Bacillus sp. (in: Bacteria) [Guo 2014]
- Zn2+; Streptococcus equinus, Streptococcus equi subsp. zooepidemicus, Streptococcus agalactiae [Sting 1990, Meyer 1952]
- Zn2+ (strong inhibition at 10 mM); Streptococcus agalactiae [Ozegowski 1994]
- Zn2+ (strong inhibition at 50 mM); Bacillus sp. (in: Bacteria) [Guo 2014]

KM:
- for hyaluronoic acid (0.08 mg/ml); Streptococcus agalactiae [Ozegowski 1994]
- for hyaluronoic acid (value in mg/ml); Streptococcus agalactiae [Ozegowski 1994]

Specific activity:
- activity measured as turbidicity reducing units; Streptococcus agalactiae [Ozegowski 1994]
- 0.027 µmol/min/mg (head, wet weight); Haemopis marmorata [Hovingh 1999]
- 0.028 µmol/min/mg (crop, wet weight); Glossiphonia complanata [Hovingh 1999]
- 0.029 µmol/min/mg (crop, wet weight); Placobdella ornata [Hovingh 1999]
- 0.032 µmol/min/mg (crop, wet weight); Helobdella stagnalis [Hovingh 1999]
- 0.038 µmol/min/mg (crop, wet weight); Haemopis marmorata [Hovingh 1999]
- 0.055 µmol/min/mg (head, wet weight); Helobdella stagnalis [Hovingh 1999]
- 0.058 µmol/min/mg (head, wet weight); Glossiphonia complanata [Hovingh 1999]
- 0.09 µmol/min/mg (head and crop, wet weight); Theromyzon sp. [Hovingh 1999]
- 0.102 µmol/min/mg (head, wet weight); Placobdella ornata [Hovingh 1999]
- 0.111 µmol/min/mg (head, wet weight); Placobdella picta [Hovingh 1999]
- 0.117 µmol/min/mg (crop, wet weight); Placobdella picta [Hovingh 1999]
- 0.201 µmol/min/mg (crop, wet weight); Hirudo medicinalis [Hovingh 1999]
- 0.205 µmol/min/mg (crop, wet weight); Erpobdella punctata [Hovingh 1999]
- 0.278 µmol/min/mg (head, wet weight); Erpobdella punctata [Hovingh 1999]
- 0.325 µmol/min/mg (crop, wet weight); Erpobdella obscura [Hovingh 1999]
- 0.722 µmol/min/mg (head, wet weight); Erpobdella obscura [Hovingh 1999]
- 102.1 µmol/min/mg (after 21.02fold purification, at pH 6.5 and 44°C); Bacillus sp. (in: Bacteria) [Guo 2014]
- 4.86 µmol/min/mg (culture supernatant, at pH 6.5 and 44°C); Bacillus sp. (in: Bacteria) [Guo 2014]
- 42.05 µmol/min/mg (head, wet weight); Hirudo medicinalis [Hovingh 1999]
- 5000 µmol/min/mg; Hirudo medicinalis [Hipkin 1989]

Localisation:
- extracellular (secreted from cell culture); Streptococcus agalactiae, Streptococcus equinus, Streptococcus equi subsp. zooepidemicus, Proteus vulgaris, Staphylococcus aureus, Schistosoma mansoni, Clostridium welchii, Streptococcus sp., Treponema pallidum, Pneumococcus sp. [Ozegowski 1994, Sting 1990, Thurston 1974, Meyer 1952]

Source tissue:
- cell culture; Streptococcus equinus, Streptococcus equi subsp. zooepidemicus, Staphylococcus aureus, Schistosoma mansoni, Streptococcus agalactiae, Clostridium welchii, Streptococcus sp., Treponema pallidum, Pneumococcus sp. [Sting 1990, Meyer 1952]
- cell culture (induction of enzyme synthesis by chondroitin sulfate, prevented by glucose, glycerol, lactate, pyruvate or succinate); Proteus vulgaris [Thurston 1974]
- cell culture (serological group B strains, 3402 type II and 4755); Streptococcus agalactiae [Ozegowski 1994]
- saliva (very high hyaluronidase activity); Chrysops viduatus, Chrysops relictus, Haematopota pluvialis, Hybomitra ciureai, Hybomitra muehlfeldi, Tabanus autumnalis, Tabanus maculicornis, Chrysops caecutiens [Volfova 2016]
- salivary gland; Hirudo medicinalis, Chrysops viduatus, Chrysops relictus, Haematopota pluvialis, Hybomitra ciureai, Hybomitra muehlfeldi, Tabanus autumnalis, Tabanus maculicornis, Chrysops caecutiens [Meyer 1960, Volfova 2016]
- venom; Vespa tropica [Rungsa 2016]

Post-translational modification:
- glycoprotein (five putative glycosylation sites (Asn79, Asn99, Asn127, Asn187 and Asn325) of VesT2a are predicted. Three glycosylation sites (Asn1, Asn66 and Asn81) in VesT2b are predicted); Vespa tropica [Rungsa 2016]

Variants:
- mutant enzyme SI009 is randomly inactivated by insertion duplication using the streptococcal integration vector pSF151; Streptococcus intermedius [Pecharki 2008]

Subunits:
- 2 * 120000, SDS-PAGE; Bacillus sp. (in: Bacteria) [Guo 2014]
- homotrimer (crystal structure analysis); Streptococcus pyogenes serotype M1 [Martinez-Fleites 2009]
- monomer (1 * 35000, SDS-PAGE); Hybomitra muehlfeldi [Volfova 2016]
- monomer (1 * 37000, SDS-PAGE); Hybomitra ciureai [Volfova 2016]
- monomer (1 * 38000, SDS-PAGE); Tabanus autumnalis [Volfova 2016]
- monomer (1 * 40000, SDS-PAGE); Chrysops relictus, Haematopota pluvialis [Volfova 2016]
- monomer (1 * 48000, SDS-PAGE); Tabanus maculicornis, Chrysops caecutiens [Volfova 2016]
- monomer (1 * 52000, SDS-PAGE); Chrysops viduatus [Volfova 2016]
- monomer (1 * 55000, SDS-PAGE); Streptococcus equinus, Streptococcus equi subsp. zooepidemicus [Sting 1990]

Molecular weight:
- 116000 Da (SDS-PAGE); Streptococcus agalactiae [Ozegowski 1994]
- 120000 Da (2 * 120000, SDS-PAGE); Bacillus sp. (in: Bacteria) [Guo 2014]
- 35000 Da (SDS-PAGE); Hybomitra muehlfeldi [Volfova 2016]
- 37000 Da (SDS-PAGE); Hybomitra ciureai [Volfova 2016]
- 38000 Da (SDS-PAGE); Tabanus autumnalis [Volfova 2016]
- 39120 Da (calculated from sequence, VesT2a); Vespa tropica [Rungsa 2016]
- 39572 Da (calculated from sequence, VesT2b); Vespa tropica [Rungsa 2016]
- 40000 Da (SDS-PAGE); Chrysops relictus, Haematopota pluvialis [Volfova 2016]
- 48000 Da (SDS-PAGE); Tabanus maculicornis, Chrysops caecutiens [Volfova 2016]
- 52000 Da (SDS-PAGE); Chrysops viduatus [Volfova 2016]
- 55000 Da (SDS-PAGE); Streptococcus equinus, Streptococcus equi subsp. zooepidemicus [Sting 1990]

pH optimum:
- 3-4; Vespa tropica [Rungsa 2016]
- 4; Haematopota pluvialis [Volfova 2016]
- 5; Chrysops viduatus, Chrysops relictus, Hybomitra ciureai, Hybomitra muehlfeldi, Tabanus autumnalis, Tabanus maculicornis, Chrysops caecutiens [Volfova 2016]
- 5.6-5.8; Streptococcus equinus, Streptococcus equi subsp. zooepidemicus [Sting 1990]
- 6; Staphylococcus aureus, Clostridium welchii [Meyer 1952]
- 6.3; Streptococcus agalactiae [Ozegowski 1994]
- 6.5; Bacillus sp. (in: Bacteria) [Guo 2014]

pH range:
- 3.5-5.5 (pH 3.5: about 20% of maximal activity, pH 5.5: about 50% of maximal activity); Haematopota pluvialis [Volfova 2016]
- 4-5.5 (pH 4.0: about 35% of maximal activity, pH 5.5: less 10% of maximal activity); Chrysops relictus [Volfova 2016]
- 4-9 (there is no detectable activity at pH 4.0 and pH 9.0); Bacillus sp. (in: Bacteria) [Guo 2014]

Temperature optimum:
- 37 °C (assay at); Vespa tropica [Rungsa 2016]
- 40-45 °C; Streptococcus equinus, Streptococcus equi subsp. zooepidemicus [Sting 1990]
- 44 °C; Bacillus sp. (in: Bacteria) [Guo 2014]

Temperature range:
- 40-60 °C (the activity of the enzyme remains high and relatively stable between 40°C and 44°C, with 25% of maximum activity at 46°C. At 60°C or higher, the enzyme loses its activity completely); Bacillus sp. (in: Bacteria) [Guo 2014]

pI:
- 8.91 (calculated from sequence, VesT2a); Vespa tropica [Rungsa 2016]
- 9.38 (calculated from sequence, VesT2b); Vespa tropica [Rungsa 2016]

pH stability:
- 5.9-6 (the enzyme is most stable at pH 5.0-6.0 and retains more than 90% activity after incubation at this pH range for 2 h); Bacillus sp. (in: Bacteria) [Guo 2014]

Thermal stability:
- 40-60 °C (after incubation at 40°C or 45°C for 120 min, the enzyme shows little change with its activity, but its stability is very low at 55°C. The activity is reduced by 99% after incubation at 55°C for 10 min); Bacillus sp. (in: Bacteria) [Guo 2014]
- 60 °C (nearly completely destroyed); Pneumococcus sp. [Meyer 1952]

Crystal structure:
- hanging-drop vapour-diffusion method; Streptococcus pyogenes serotype M1 [Martinez-Fleites 2009]

Cloning:
- His-tagged version expressed in Escherichis coli BL21 (DE3); Streptococcus pyogenes serotype M1 [Martinez-Fleites 2009]

Purification:
- ammonium sulfate precipitation, DEAE Sepharose column chromatography, and Superdex 200 gel filtration; Bacillus sp. (in: Bacteria) [Guo 2014]
- highly purified, chromatography steps; Streptococcus agalactiae [Ozegowski 1994]
- Ni2+-affinity chromatography, gel filtration; Streptococcus pyogenes serotype M1 [Martinez-Fleites 2009]
- to homogeneity, chromatography steps, isoelectric focusing; Streptococcus equinus, Streptococcus equi subsp. zooepidemicus [Sting 1990]

Application:
- medicine (increasing absorption of fluids in dermal clysis, increasing diffusion of injected substances); Streptococcus sp. [Meyer 1952]

Enzyme: EC 3.2.1.36: hyaluronoglucuronidase.
Class: Hydrolases > Glycosylases > Glycosidases, i.e. enzymes that hydrolyse O- and S-glycosyl compounds
Synonyms: glucuronoglucosaminoglucan hyaluronate lyase, HAase-B, hyaluronate lyase HylP2, hyaluronate lyase HylP3, hyaluronidase, orgelase
Protein:
- Hirudo medicinalis, Theromyzon sp., Streptococcus agalactiae, Streptococcus equi subsp. zooepidemicus, Streptococcus equinus, Proteus vulgaris, Clostridium welchii, Pneumococcus sp., Schistosoma mansoni, Treponema pallidum, Streptococcus intermedius, Streptococcus intermedius NCTC 11324, Bacillus sp. (in: Bacteria), Bacillus sp. (in: Bacteria) A50, Chrysops caecutiens, Chrysops relictus, Chrysops viduatus, Haematopota pluvialis, Hybomitra ciureai, Hybomitra muehlfeldi, Tabanus autumnalis, Tabanus maculicornis, Vespa tropica [Meyer 1960, Linker 1960, Hipkin 1989, Hovingh 1999, Ozegowski 1994, Sting 1990, Thurston 1974, Meyer 1952, Pecharki 2008, Guo 2014, Volfova 2016, Rungsa 2016]
- Leidy 1870; Erpobdella punctata [Hovingh 1999]
- Linnaeus 1758; Glossiphonia complanata, Glossiphonia complanata Linnaeus 1758, Helobdella stagnalis, Helobdella stagnalis Linnaeus 1758 [Hovingh 1999]
- Say 1824; Haemopis marmorata, Haemopis marmorata Say 1824 [Hovingh 1999]
- Verrill 1872; Erpobdella obscura, Erpobdella obscura Verrill 1872, Placobdella ornata, Placobdella ornata Verrill 1872, Placobdella picta, Placobdella picta Verrill 1872 [Hovingh 1999]
- enzyme acts synergistically with vaccinia virus, greatly enhancing the infectivitiy of the virus; Staphylococcus aureus [Meyer 1952]
- strains A and C; Streptococcus sp. [Meyer 1952]
- hylP2 (Q99ZZ7) (SF370, ATCC700294); Streptococcus pyogenes serotype M1, Streptococcus pyogenes serotype M1 SF370 ATCC 700294 [Martinez-Fleites 2009]
- X4Y2L4; Hirudo nipponia [Lv 2016]
Names used:
- HAase; Vespa tropica [Rungsa 2016]
- HAase-B; Bacillus sp. (in: Bacteria) [Guo 2014]
- hyaluronate lyase HylP2 (phage-encoded); Streptococcus pyogenes serotype M1 [Martinez-Fleites 2009]
- hyaluronate lyase HylP3 (phage-encoded); Streptococcus pyogenes serotype M1 [Martinez-Fleites 2009]
- hyaluronidase; Streptococcus intermedius, Bacillus sp. (in: Bacteria), Hirudo nipponia, Chrysops viduatus, Chrysops relictus, Haematopota pluvialis, Hybomitra ciureai, Hybomitra muehlfeldi, Tabanus autumnalis, Tabanus maculicornis, Chrysops caecutiens, Vespa tropica [Pecharki 2008, Guo 2014, Lv 2016, Volfova 2016, Rungsa 2016]
- HYase; Chrysops viduatus, Chrysops relictus, Haematopota pluvialis, Hybomitra ciureai, Hybomitra muehlfeldi, Tabanus autumnalis, Tabanus maculicornis, Chrysops caecutiens [Volfova 2016]
- LHase; Hirudo nipponia [Lv 2016]
- VesT2a; Vespa tropica [Rungsa 2016]
- VesT2b; Vespa tropica [Rungsa 2016]

References:
[Meyer 1960] Meyer, K.; Hoffman, P.; Linker, A. Hyaluronidase (1960), The Enzymes, 2nd Ed (Boyer, P. D. , Lardy, H. , Myrbäck, K. , eds. ), 4, 447-460.
[Linker 1960] Linker, A.; Mayer, K.; Hoffman, P. The production of hyaluronate oligosaccharides by leech hyaluronidase and alkali (1960), J. Biol. Chem., 235, 924-927.
[Hipkin 1989] Hipkin, J.A.D.; Gacesa, G.; Olavesen, A.H.; Sawyer, R.T. Functional arginine residues in leech hyaluronidase (orgelase) (1989), Biochem. Soc. Trans., 17, 784.
[Hovingh 1999] Hovingh, P.; Linker, A. Hyaluronidase activity in leeches (hirudinea) (1999), Comp. Biochem. Physiol. B, 124, 319-326.
[Ozegowski 1994] Ozegowski, J.H.; Gunther, E.; Reichardt, W. Purification and characterization of hyaluronidase from Streptococcus agalactiae (1994), Zentralbl. Bakteriol., 280, 497-506.
[Sting 1990] Sting, R.; Schaufuss, P.; Blobel, H. Isolation and characterization of hyaluronidases from Streptococcus dysgalactiae, S. zooepidemicus and S. equi (1990), Zentralbl. Bakteriol., 272, 276-282.
[Thurston 1974] Thurston, C.F. Induction and catabolite repression of chondroitinase in batch and chemostat cultures of Proteus vulgaris (1974), J. Gen. Microbiol., 80, 515-522.
[Meyer 1952] Meyer, K.; Rapport, M.M. Hyaluronidases (1952), Adv. Enzymol. Relat. Subj. Biochem., 13, 199-236.
[Pecharki 2008] Pecharki, D.; Petersen, F.C.; Scheie, A.A. Role of hyaluronidase in Streptococcus intermedius biofilm (2008), Microbiology, 154, 932-938.
[Martinez-Fleites 2009] Martinez-Fleites, C.; Smith, N.L.; Turkenburg, J.P.; Black, G.W.; Taylor, E.J. Structures of two truncated phage-tail hyaluronate lyases from Streptococcus pyogenes serotype M1 (2009), Acta Crystallogr. Sect. F, 65, 963-966.
[Guo 2014] Guo, X.; Shi, Y.; Sheng, J.; Wang, F. A novel hyaluronidase produced by Bacillus sp. A50 (2014), PLoS ONE, 9, e94156.
[Lv 2016] Lv, M.; Wang, M.; Cai, W.; Hao, W.; Yuan, P.; Kang, Z. Characterisation of separated end hyaluronan oligosaccharides from leech hyaluronidase and evaluation of angiogenesis (2016), Carbohydr. Polym., 142, 309-316 .
[Volfova 2016] Volfova, V.; Tothova, V.; Volf, P. Hyaluronidase activity in the salivary glands of tabanid flies (2016), Insect Biochem. Mol. Biol., 73, 38-46 .
[Rungsa 2016] Rungsa, P.; Incamnoi, P.; Sukprasert, S.; Uawonggul, N.; Klaynongsruang, S.; Daduang, J.; Patramanon, R.; Roytrakul, S.; Daduang, S. Cloning, structural modelling and characterization of VesT2s, a wasp venom hyaluronidase (HAase) from Vespa tropica (2016), J. Venom. Anim. Toxins Incl. Trop. Dis., 22, 28 .